Type: synthetic organic

Targets:
- mitochondrial pyruvate carrier 1 [Mpc1] (inhibitor, inhibition; pIC50 7.3; rat; PMID 1156402)
- mitochondrial pyruvate carrier 1 like [MPC1L] (inhibitor, inhibition; pIC50 7.3; human; PMID 35278701)
- mitochondrial pyruvate carrier 2 [MPC2] (inhibitor, inhibition; pIC50 7.3; human; PMID 35278701)
- mitochondrial pyruvate carrier 2 [Mpc2] (inhibitor, inhibition; pIC50 7.3; rat; PMID 1156402)

Ligand: UK-5099